A drug

Properties:
  Formula: C8H9NO5
  Exact mass: 199.0481
  Mol weight: 199.16
  Source: Streptomyces clavuligerus

Efficacy:
  Antibacterial, Cell wall biosynthesis inhibitor, beta-Lactamase inhibitor

Targets:
  beta-lactamases
  Biosynthesis
  map00331  Clavulanic acid biosynthesis

Class:
  Antibacterial
  DG01710  beta-Lactam antibiotic
  DG01713  Penicillin skeleton group
  DG01487  Clavam
  DG01479  beta-Lactamase inhibitor

This drug is Clavulanic acid (INN).
KEGG drug D07711
Also called: Clavulox (TN)

Classification:
  Drug groups > Antibacterial > DG01710  beta-Lactam antibiotic > DG01713  Penicillin skeleton group > DG01487  Clavam > DG01261  Clavulanic acid
  Drug groups > Antibacterial > DG01479  beta-Lactamase inhibitor > DG01261  Clavulanic acid
  Antimicrobials > Antibacterials > Cell wall biosynthesis inhibitor, beta-lactam > beta-Lactamase inhibitor

Comment:
  Natural product
  Same as: C06662
  Chemical structure group: DG01261
  Product (mixture): D06485<JP/US>

Cross-references:
  CAS: 58001-44-8
  PubChem: 51092007
  ChEBI: 48947
  PDB-CCD: J01[PDBj]
  LigandBox: D07711
  NIKKAJI: J14.640D
